Pathway figure: Signaling Mechanisms by which Natural Bioactives Reduce Side Effects of Chemotherapy
Paper: Natural bioactive molecules and chemotherapeutics synergism for enhanced cancer therapy. Mehrdad Hashemi, et al. Nutr Metab (Lond). 2026;23(NA). PMC13023180, F6
Text mining of the figure suggests these Homo sapiens genes: ACHE, MTOR, GSDMD, NLRP3

Caption: Signaling Mechanisms by which Natural Bioactives Reduce Side Effects of Chemotherapy. Key chemotherapeutic agents (doxorubicin, cisplatin, oxaliplatin, irinotecan) and their toxic effects, including hepatotoxicity, nephrotoxicity, neuroinflammation, peripheral neuropathy, mitochondrial dysfunction, cardiotoxicity, and diarrhea, are illustrated. Natural compounds including [10]-gingerol, berberine, thymoquinone, geraniol, resveratrol, tanshinone IIA, quercetin, silymarin, asiatic acid, curcumin, calycosin, and hesperidin mitigate these adverse effects through multiple mechanisms, such as inhibition of apoptosis and cell death pathways, modulation of autophagy, reduction of oxidative stress, suppression of MAPK and p53 pathways, and attenuation of neuroinflammatory responses. The mechanistic pathways highlighted include effects on ROS generation, NLRP3 inflammasome activation, mitochondrial function, and PI3K/AKT/mTOR signaling. Collectively, bioactive natural products are therapeutically potential as adjuvants in reducing chemotherapy-induced toxicity and improving patient outcomes. The figure was created in Adobe Illustrator
